A drug

Properties:
* Formula: C21H32Cl2N4O
* Exact mass: 426.1953
* Mol weight: 427.41

Efficacy:
* Antipsychotic, Dopamine receptor partial agonist, Serotonin receptor partial agonist/antagonist

Targets:
* DRD2
* HTR1A
* HTR2A

Pathways of the targets:
* Neuroactive ligand-receptor interaction (hsa04080)
* Serotonergic synapse (hsa04726)
* Dopaminergic synapse (hsa04728)

Metabolism:
* Enzyme: CYP3A4; CYP2D6

Interactions:
* Drug interaction

Class:
* Neuropsychiatric agent
* DG01478  Dopamine antagonist
* DG01474  Dopamine D2-receptor antagonist
* Metabolizing enzyme substrate
* DG01644  CYP2D6 substrate
* DG01633  CYP3A/CYP3A4 substrate
* DG02913  CYP3A4 substrate

This drug is Cariprazine (USAN/INN).
KEGG drug D09997

Classification:
* Anatomical Therapeutic Chemical (ATC) classification > N NERVOUS SYSTEM > N05 PSYCHOLEPTICS > N05A ANTIPSYCHOTICS > N05AX Other antipsychotics > N05AX15 Cariprazine
* Drug groups > Neuropsychiatric agent > DG01478  Dopamine antagonist > DG01474  Dopamine D2-receptor antagonist > DG01305  Cariprazine
* Drug groups > Metabolizing enzyme substrate > DG01644  CYP2D6 substrate > DG01305  Cariprazine
* Drug groups > Metabolizing enzyme substrate > DG01633  CYP3A/CYP3A4 substrate > DG02913  CYP3A4 substrate > DG01305  Cariprazine
* Target-based classification of drugs > G Protein-coupled receptors > Rhodopsin family > Dopamine > DRD2
* Target-based classification of drugs > G Protein-coupled receptors > Rhodopsin family > Serotonin > HTR1A
* Target-based classification of drugs > G Protein-coupled receptors > Rhodopsin family > Serotonin > HTR2A
* New drug approvals in Europe [br08329.html] > European public assessment reports (EPAR) authorised medicine
* Drug metabolizing enzymes and transporters [br08309.html] > Drug metabolizing enzymes

Comment:
* ATC code: N05AX15
* Chemical structure group: DG01305
* Product (DG01305): D09876<US>

Cross-references:
* CAS: 839712-12-8
* PubChem: 135626718
* PDB-CCD: 7RU[PDBj]
* LigandBox: D09997
